Summary for the effect of calcineurin inhibitor, tacrolimus, on the regulation of RANKL expression through IL-6/sIL-6R/JAK2/STAT3/SOCS3 pathway
Regulatory effect of calcineurin inhibitor, tacrolimus, on IL-6/sIL-6R-mediated RANKL expression through JAK2-STAT3-SOCS3 signaling pathway in fibroblast-like synoviocytes. Jung-Yoon Choe, et al. Arthritis Res Ther. 2013;15(1):R26-R26. PMC3672788, F6

Summary for the effect of calcineurin inhibitor, tacrolimus, on the regulation of RANKL expression through IL-6/sIL-6R/JAK2/STAT3/SOCS3 pathway. IL-6, interleukin-6; JAK2, Janus activated kinase; RANKL, receptor activator of NF-κB ligand; sIL-6R, soluble interleukin-6 receptor; SOCS3, suppressor of cytokine signaling 3; STAT3, signal transducer and activator of transcription 3.

Possible Homo sapiens genes, matched automatically to the figure's text: JAK2, SOCS3, STAT3
